Text mining of the figure suggests these Homo sapiens genes: BTK, CD79A, CD79B, LYN, SYK, BLNK, PLCG2, CD19, MTOR
Text mining of the figure suggests these Mus musculus genes: Btk, Cd79a, Cd79b, Lyn, Syk, Blnk, Plcg2, Cd19, Mtor

Caption: B Cell Receptor Signaling Pathway and Inhibition of BTK. Surface membrane of a B cell demonstrating surface B cell receptor and down-stream signaling molecules that participate in providing pro-survival, proliferation, migration, and apoptosis signals to the B cell, including CLL cells. Inhibitors of BTK that block this signaling are shown below, including inducers of degradation, irreversible and reversible inhibitors of BTK kinase activity.
Paper: The Role of BTK Inhibition in the Treatment of Chronic Lymphocytic Leukemia: A Clinical View. Francesco Paolo Tambaro, et al. J Exp Pharmacol. 2021;13:923-935. PMC8565990, F1
Pathway figure: BTK Inhibition in the Treatment of Chronic Lymphocytic Leukemia: A Clinical View
